Pimeloyl-CoA biosynthesis: steps and enzymes across species

Class: Metabolic intermediate metabolism. Curated in 52 organisms.

Sub-pathway: pimeloyl-CoA from pimelate
Step 1 of 1:
- 6-carboxyhexanoate--CoA ligase (EC 6.2.1.14), 49 proteins: heptanedioate + ATP + CoA = 6-carboxyhexanoyl-CoA + AMP + diphosphate
- Biotin biosynthesis bifunctional protein BioWF (EC 6.2.1.14, 2.3.1.47), 3 proteins: heptanedioate + ATP + CoA = 6-carboxyhexanoyl-CoA + AMP + diphosphate; 6-carboxyhexanoyl-[ACP] + L-alanine + H(+) = (8S)-8-amino-7-oxononanoate + holo-[ACP] + CO2
